# Obstructive Hydrocephalus
Organism: Homo sapiens
Source: DisGeNet, disease

Members (5):
- CCDC88C, CRPPA, HYDIN, IFT122, SIN3A